Causal activity model. Organism: Homo sapiens, Human alphaherpesvirus 1 strain F.

1. receptor ligand activity, enabled by gB [PMID 25428876]
   input: MYH10 [PMID 25428876]
   occurs in: virion membrane [GO_REF:0000024]
   part of: symbiont entry into host cell [PMID 25428876]
   directly positively regulates (+) step 2 (MYH10 virus receptor activity) [PMID 20944748]
2. virus receptor activity, enabled by MYH10 [PMID 25428876]
   occurs in: cell surface [PMID 25428876]
   part of: symbiont entry into host cell [PMID 25428876]

Gene products: MYH10, gB

Model: MYH10 is the receptor for herpes simplex virus 1/HHV-1 envelope glycoprotein B (Human).